Kinetic measurements of one enzymatic reaction
Methanocaldococcus jannaschii: (R)-2-hydroxyacid dehydrogenase (EC 1.1.1.272), comC (Q58820). Source: Identification of an Archaeal 2-Hydroxy Acid Dehydrogenase Catalyzing Reactions Involved in Coenzyme Biosynthesis in Methanoarchaea (PMID 10850983).
  reverse direction; rate law Michaelis-Menten; recombinant; pH 8, 70 °C; Km(3-Sulfopyruvate) 4e-05 ± 8e-06 M, Vmax 0.006167 ± 0.0003667 mol s^-1 g^-1, Vmax/Km(3-Sulfopyruvate) 1.667e+05 s^-1 g^-1, concentration(NADH) 0.0003 M, concentration(3-Sulfopyruvate) 0 to 0.008 M
  forward direction; rate law Michaelis-Menten; recombinant; pH 9.5, 70 °C; Vmax/Km((S)-3-Sulfolactate) 9183 s^-1 g^-1, concentration((S)-3-Sulfolactate) 0 to 0.008 M, Vmax 0.0003667 ± 2.833e-05 mol s^-1 g^-1, Km((S)-3-Sulfolactate) 4e-05 ± 6e-06 M, concentration(NAD+) 0.001 M
Methanocaldococcus jannaschii: (R)-2-hydroxyacid dehydrogenase (EC 1.1.1.272), mdh (Q60176). Source: Identification of an Archaeal 2-Hydroxy Acid Dehydrogenase Catalyzing Reactions Involved in Coenzyme Biosynthesis in Methanoarchaea (PMID 10850983).
  reverse direction; rate law Michaelis-Menten; recombinant; pH 8, 70 °C; Vmax 0.0007167 ± 6.833e-05 mol s^-1 g^-1, concentration(NADH) 0.0003 M, Km(3-Sulfopyruvate) 0.0013 ± 3.2e-05 M, Vmax/Km(3-Sulfopyruvate) 566.7 s^-1 g^-1, concentration(3-Sulfopyruvate) 0 to 0.008 M
Methanothermus fervidus: (R)-2-hydroxyacid dehydrogenase (EC 1.1.1.272), mdh (P16142). Source: Identification of an Archaeal 2-Hydroxy Acid Dehydrogenase Catalyzing Reactions Involved in Coenzyme Biosynthesis in Methanoarchaea (PMID 10850983).
  reverse direction; rate law Michaelis-Menten; recombinant; pH 8, 70 °C; Km(3-Sulfopyruvate) 7e-05 ± 1.9e-05 M, Vmax/Km(3-Sulfopyruvate) 2.833e+04 s^-1 g^-1, concentration(NADH) 0.0003 M, Vmax 0.002 ± 0.0002333 mol s^-1 g^-1, concentration(3-Sulfopyruvate) 0 to 0.008 M
  forward direction; rate law Michaelis-Menten; recombinant; pH 9.5, 70 °C; concentration(NAD+) 0.001 M, Vmax 2.667e-05 ± 1.333e-06 mol s^-1 g^-1, concentration((S)-3-Sulfolactate) 0 to 0.008 M, Km((S)-3-Sulfolactate) 7e-05 ± 1.5e-05 M, Vmax/Km((S)-3-Sulfolactate) 366.7 s^-1 g^-1

Reaction: NAD+ + (S)-3-Sulfolactate <-> NADH + H+ + 3-Sulfopyruvate (SABIO-RK)